nfat5b (ZFIN:ZDB-GENE-140106-7)
Organism: Danio rerio
Type: Gene Ontology causal activity model

Annotated activities:
- nfat5b acts causally upstream of or within glial cell development [mutant phenotype: PMID 30924555]
- nfat5b acts causally upstream of or within retina development in camera-type eye [mutant phenotype: PMID 30924555]